Schematic summary of the interleukin-6 (IL-6)/STAT3 signaling pathway, highlighting its central role in regulating the expression of multiple genes and cellular functions in metastatic breast cancer cells
The IL-6/STAT3 Signaling Pathway Is an Early Target of Manuka Honey-Induced Suppression of Human Breast Cancer Cells. Priyanka Aryappalli, et al. Front Oncol. 2017;7:167. PMC5557744, F11

A schematic summary of the interleukin-6 (IL-6)/STAT3 signaling pathway, highlighting its central role in regulating the expression of multiple genes and cellular functions in metastatic breast cancer cells. Our data demonstrate the capacity of manuka honey (MH) to inhibit pY-STAT3, thereby suppressing this signaling pathway. The mechanistic details of how MH reduces cytoplasmic pY-STAT3 levels remain to be determined.

Text mining of the figure suggests these Homo sapiens genes: CCND1, BAX, STAT3, ICAM1
